Pathway figure: Structure and function of GDP-mannose-3′ ,5′ -epimerase; an enzyme which performs three chemical reactions at the same active site
Paper: Structure and function of GDP-mannose-3′ ,5′ -epimerase; an enzyme which performs three chemical reactions at the same active site. Louise L Major, et al. J Am Chem Soc. ;127(51):18309-18320. PMC3315049, F1
Automatic matches of the figure's words to Homo sapiens gene names (unchecked): COX8A, COX11, COX10, COX7B, COX6B1, COX7A2, COX6A1, COX6A2, COX5B, COX15, NT5C2, COX7B2, COX17, COX4I2, WDTC1, COX5A, COX8C, COX7A1, COX4I1, COX6B2

Caption: The d-mannose/l-galactose pathway (7) is in black, the proposed l-gulose pathway (20) is in grey. The reactions catalyzed by GDP-mannose epimerase (GME) are boxed. Enzymes: 1, hexokinase; 2, phosphoglucose isomerase; 3, phosphomannose isomerase; 4, phosphomannose mutase; 5, GDP-mannose pyrophosphorylase; 6, GME; 7, putative GDP-l-galactose pyrophosphatase; 8, l-galactose-1-phosphate phosphatase; 9, l-galactose dehydrogenase; 10, l-galactono-1,4-lactone dehydrogenase; 11, l-gulono-1,4-lactone dehydrogenase. Abbreviations: Glc, d-glucose; Fru, d-fructose; Man, d-mannose; l-Gal, l-galactose; l-Gal-1,4-Lac, l-galactono-1,4-lactone; l-Gul, l-gulose; l-Gul-1,4-Lac, l-gulono-1,4-lactone.
